Pathway figure: TRIM21 promotes type I interferon by inhibiting the autophagic degradation of STING via p62/SQSTM1 ubiquitination in systemic lupus erythematosus
Paper: TRIM21 promotes type I interferon by inhibiting the autophagic degradation of STING via p62/SQSTM1 ubiquitination in systemic lupus erythematosus. Chen Li, et al. Acta Biochim Biophys Sin (Shanghai). 2025 May 25;57(5). PMC12130703, F0
Text mining of the figure suggests these Homo sapiens genes: CGAS, TRIM21, IRF3

Caption: A working model for the positive regulation of the CGAS-STING signaling pathway by TRIM21TRIM21 catalyzes K63-linked polyubiquitination of the selective autophagy receptor p62, which impairs its dimerization and cargo-sequestration functions, thereby preventing p62-STING interaction. This leads to defective autophagic degradation and cytosolic accumulation of STING, resulting in persistent activation of the cGAS-STING signaling pathway and subsequent aberrant production of type I interferons (IFN-I)
